pralidoxime
Homo sapiens, Comparative Toxicogenomics Database, MeSH C028797

Pralidoxime binds to protein:
- ACHE (PMID 20412789)

Interactions in context:
- pralidoxime affects the reaction [Sarin results in decreased activity of ACHE protein] (PMID 38446233)
- pralidoxime affects the reaction [VX-agent results in decreased activity of ACHE protein] (PMID 38446233)
- pralidoxime inhibits the reaction [Chlorfenvinphos results in decreased activity of ACHE protein] (PMID 8783813)
- pralidoxime inhibits the reaction [Chlorpyrifos results in decreased activity of ACHE protein] (PMID 21983245)
- pralidoxime inhibits the reaction [Cholinesterase Inhibitors binds to and results in decreased activity of ACHE protein] (PMID 27551891)
- pralidoxime inhibits the reaction [cyclohexyl methylphosphonofluoridate binds to and results in decreased activity of ACHE protein] (PMID 22975155)
- pralidoxime inhibits the reaction [cyclohexyl methylphosphonofluoridate results in decreased activity of ACHE protein] (PMID 20433814, 25451328, 26210933)
- pralidoxime inhibits the reaction [Diazinon results in decreased activity of ACHE protein] (PMID 21983245)
- pralidoxime inhibits the reaction [Dichlorvos results in decreased activity of ACHE protein] (PMID 1494302, 18070496, 8783813)
- pralidoxime inhibits the reaction [dicrotophos results in decreased activity of ACHE protein] (PMID 8783813)
- pralidoxime inhibits the reaction [Dimethoate results in decreased activity of ACHE protein] (PMID 16112538, 19917271)
- pralidoxime inhibits the reaction [dimethoxon results in decreased activity of ACHE protein] (PMID 8783813)
- pralidoxime inhibits the reaction [ethylparaoxon results in decreased activity of ACHE protein] (PMID 31276662)
- pralidoxime inhibits the reaction [heptenophos results in decreased activity of ACHE protein] (PMID 8783813)
- pralidoxime inhibits the reaction [Isoflurophate results in decreased activity of ACHE protein] (PMID 18344198, 20227398)
- pralidoxime inhibits the reaction [leptophos oxon results in decreased activity of ACHE protein] (PMID 21673941)
- pralidoxime inhibits the reaction [malaoxon results in decreased activity of ACHE protein] (PMID 8783813)
- pralidoxime inhibits the reaction [Malathion results in decreased activity of ACHE protein] (PMID 21983245)
- pralidoxime inhibits the reaction [methamidophos results in decreased activity of ACHE protein] (PMID 18070496, 18804659, 21673941)
- pralidoxime inhibits the reaction [methyl demeton results in decreased activity of ACHE protein] (PMID 8783813)
- pralidoxime inhibits the reaction [methylparaoxon results in decreased activity of ACHE protein] (PMID 17265452)
- pralidoxime inhibits the reaction [Mevinphos results in decreased activity of ACHE protein] (PMID 8783813)
- pralidoxime inhibits the reaction [Monocrotophos results in decreased activity of ACHE protein] (PMID 8783813)
- pralidoxime inhibits the reaction [Obidoxime Chloride results in decreased activity of ACHE protein] (PMID 19917271)
- pralidoxime inhibits the reaction [Organophosphates binds to and results in decreased activity of ACHE protein] (PMID 27551891)
- pralidoxime inhibits the reaction [Organophosphorus Compounds results in decreased activity of ACHE protein] (PMID 20096273, 20156430)
- pralidoxime inhibits the reaction [Paraoxon binds to and results in decreased activity of ACHE protein] (PMID 22975155)
- pralidoxime inhibits the reaction [Paraoxon results in decreased activity of ACHE protein] (PMID 20227398, 20382137, 20971170)
- pralidoxime inhibits the reaction [Paraoxon results in decreased activity of ACHE protein mutant form] (PMID 20382137)
- pralidoxime inhibits the reaction [Phosphamidon results in decreased activity of ACHE protein] (PMID 8783813)
- pralidoxime inhibits the reaction [Sarin analog results in decreased activity of ACHE protein] (PMID 25743373)
- pralidoxime inhibits the reaction [Sarin binds to and results in decreased activity of ACHE protein] (PMID 22975155)
- pralidoxime inhibits the reaction [Sarin results in decreased activity of ACHE protein] (PMID 20433814, 20688148, 23073172)
- pralidoxime inhibits the reaction [S-(N,N-diethylaminoethyl) isobutyl methylphosphothiolate results in decreased activity of ACHE protein] (PMID 20433814, 25451328)
- pralidoxime inhibits the reaction [Soman results in decreased activity of ACHE protein] (PMID 27129421)
- pralidoxime inhibits the reaction [tabun binds to and results in decreased activity of ACHE protein] (PMID 22975155)
- pralidoxime inhibits the reaction [tabun results in decreased activity of ACHE protein] (PMID 20433814, 22960624, 23111374)
- pralidoxime inhibits the reaction [tabun results in decreased activity of ACHE protein mutant form] (PMID 22960624)
- pralidoxime inhibits the reaction [Trichlorfon results in decreased activity of ACHE protein] (PMID 18070496, 8783813)
- pralidoxime inhibits the reaction [VX-agent analog results in decreased activity of ACHE protein] (PMID 29920286)
- pralidoxime inhibits the reaction [VX-agent binds to and results in decreased activity of ACHE protein] (PMID 22975155)
- pralidoxime inhibits the reaction [VX-agent results in decreased activity of ACHE protein] (PMID 20433814, 23073172, 25451328)
- pralidoxime metabolite inhibits the reaction [Sarin results in decreased activity of ACHE protein] (PMID 23073172)
- pralidoxime metabolite inhibits the reaction [VX-agent results in decreased activity of ACHE protein] (PMID 23073172)
- pralidoxime promotes the reaction [Carbaryl results in decreased activity of ACHE protein] (PMID 23962483)
- pralidoxime promotes the reaction [Propoxur results in decreased activity of ACHE protein] (PMID 23962483)
- BCHE protein binds to pralidoxime (PMID 22922115)
- pralidoxime affects the reaction [Sarin results in decreased activity of BCHE protein] (PMID 38446233)
- pralidoxime affects the reaction [VX-agent results in decreased activity of BCHE protein] (PMID 38446233)
- pralidoxime binds to and affects the activity of BCHE protein (PMID 31173753)
- pralidoxime inhibits the reaction [Chlorpyrifos results in decreased activity of BCHE protein] (PMID 24052565)
- pralidoxime inhibits the reaction [Cholinesterase Inhibitors binds to and results in decreased activity of BCHE protein] (PMID 27551891)
- pralidoxime inhibits the reaction [Dichlorvos results in decreased activity of BCHE protein] (PMID 423703)
- pralidoxime inhibits the reaction [Isoflurophate inhibits the reaction [BCHE protein results in increased hydrolysis of Butyrylthiocholine]] (PMID 32278739)
- pralidoxime inhibits the reaction [Isoflurophate results in decreased activity of BCHE protein] (PMID 20227398)
- pralidoxime inhibits the reaction [Organophosphates binds to and results in decreased activity of BCHE protein] (PMID 27551891)
- pralidoxime inhibits the reaction [Paraoxon results in decreased activity of BCHE protein] (PMID 20227398, 29614332)
- pralidoxime inhibits the reaction [quinalphos results in decreased activity of BCHE protein] (PMID 24052565)
- pralidoxime inhibits the reaction [Sarin analog inhibits the reaction [BCHE protein results in increased hydrolysis of Butyrylthiocholine]] (PMID 21802514)
- pralidoxime inhibits the reaction [Sarin analog results in decreased activity of BCHE protein] (PMID 21802514)
- pralidoxime inhibits the reaction [Trichlorfon results in decreased activity of BCHE protein] (PMID 18825528)
- pralidoxime inhibits the reaction [VX-agent analog results in decreased activity of BCHE protein] (PMID 29920286)
- pralidoxime inhibits the reaction [SLC22A2 protein results in increased uptake of 4-(4-dimethylaminostyryl)-1-methylpyridinium] (PMID 21599003)

Effects on cell and tissue processes:
- pralidoxime results in increased apoptotic process, in Hep G2 Cells (PMID 30682493)
- pralidoxime results in increased lipid catabolic process, in Hep G2 Cells, Intracellular Space (PMID 30682493)
- pralidoxime inhibits the reaction [Cholinesterase Inhibitors results in increased peptidyl-serine modification] (PMID 27551891)
- pralidoxime inhibits the reaction [Organophosphates results in increased peptidyl-serine modification] (PMID 27551891)
- pralidoxime results in decreased superoxide anion generation, in Hep G2 Cells, Intracellular Space (PMID 30682493)
